Reaction: 0.00166 Lecithin + 0.000302 ps_BS + 0.000167 ergosta-5,7,22,24(28)-tetraen-3beta-ol + 8.3e-05 phosphatidylethanolamine + 6.2e-05 episterol + 0.000723 acyl-acid + 0.004632 ergosteryl ester + 4.6e-05 4,4-dimethylzymosterol + 0.001656 1-Phosphatidyl-myo-inositol + 6.8e-05 fecosterol + 0.003618 Triglyceride + 7.4e-05 lanosterol + 1.5e-05 zymosterol + 0.005155 ergosterol + 9e-06 inositol-mannose-P-inositol-P-D-ceramide + 7.5e-05 inositol-mannose-P-inositol-P-P-ceramide = BIOMASS + lipids
Not balanced or not checked.
Compounds:
- Lecithin (MNXM1107699; seedM:cpd11624), C10H18NO8P*2, charge 0, SMILES [*]C(=O)OCC(COP(=O)([O-])OCC[N+](C)(C)C)OC([*])=O
- ps_BS (MNXM1108037; seedM:cpd11455), C8H11NO10P*2, charge -1, SMILES [*]C(=O)OCC(COP(=O)([O-])OC[C@H]([NH3+])C(=O)[O-])OC([*])=O
- ergosta-5,7,22,24(28)-tetraen-3beta-ol (MNXM1109; chebi:18249), C28H42O, charge 0, SMILES C=C(/C=C/[C@@H](C)[C@H]1CC[C@H]2C3=CC=C4C[C@@H](O)CC[C@]4(C)[C@H]3CC[C@]12C)C(C)C
- phosphatidylethanolamine (MNXM115; chebi:16038), C7H12NO8P*2, charge 0, SMILES [*]C(=O)OCC(COP(=O)(O)OCCN)OC([*])=O
- episterol (MNXM1370094; chebi:23929), C28H46O, charge 0, SMILES C=C(CC[C@@H](C)[C@H]1CC[C@H]2C3=CC[C@H]4C[C@@H](O)CC[C@]4(C)[C@H]3CC[C@]12C)C(C)C
- acyl-acid (MNXM3895; seedM:cpd16863)
- ergosteryl ester (MNXM5739; chebi:52320), C29H43O2*, charge 0, SMILES [*]C(=O)O[C@H]1CC[C@@]2(C)C(=CC=C3[C@@H]4CC[C@H]([C@H](C)/C=C/[C@H](C)C(C)C)[C@@]4(C)CC[C@@H]32)C1
- 4,4-dimethylzymosterol (MNXM728841; seedM:cpd15210)
- 1-Phosphatidyl-myo-inositol (MNXM730340; seedM:cpd11822)
- fecosterol (MNXM731707; chebi:17038), C28H46O, charge 0, SMILES C=C(CC[C@@H](C)[C@H]1CC[C@H]2C3=C(CC[C@]12C)[C@@]1(C)CC[C@H](O)C[C@@H]1CC3)C(C)C
- Triglyceride (MNXM732994; seedM:cpd11677), C6H5O6*3, charge 0, SMILES [*]C(=O)OCC(COC([*])=O)OC([*])=O
- lanosterol (MNXM736942; chebi:16521), C30H50O, charge 0, SMILES CC(C)=CCC[C@@H](C)[C@H]1CC[C@@]2(C)C3=C(CC[C@]12C)[C@@]1(C)CC[C@H](O)C(C)(C)[C@@H]1CC3
- zymosterol (MNXM738369; chebi:18252), C27H44O, charge 0, SMILES CC(C)=CCC[C@@H](C)[C@H]1CC[C@H]2C3=C(CC[C@]12C)[C@@]1(C)CC[C@H](O)C[C@@H]1CC3
- ergosterol (MNXM741449; chebi:16933), C28H44O, charge 0, SMILES CC(C)[C@@H](C)/C=C/[C@@H](C)[C@H]1CC[C@H]2C3=CC=C4C[C@@H](O)CC[C@]4(C)[C@H]3CC[C@]12C
- inositol-mannose-P-inositol-P-D-ceramide (MNXM8742; seedM:cpd16809)
- inositol-mannose-P-inositol-P-P-ceramide (MNXM8743; seedM:cpd16810)
- BIOMASS (BIOMASS; mnx:BIOMASS)
- lipids (MNXM96591; seedM:cpd16817)

The same reaction in each source database:
- ModelSEED: 0.005155 Ergosterol + 7.4e-05 Lanosterol + 6.8e-05 Fecosterol + 1.5e-05 Zymosterol + 0.000167 5,7,22,24(28)-Ergostatetraenol + 0.000302 ps_BS + 8.3e-05 Phosphatidylethanolamine + 0.00166 Lecithin + 0.003618 Triglyceride + 0.001656 1-Phosphatidyl-myo-inositol + 6.2e-05 Episterol + 4.6e-05 4,4-dimethylzymosterol + 0.004632 ergosterol-ester + 9e-06 inositol-mannose-P-inositol-P-D-ceramide + 7.5e-05 inositol-mannose-P-inositol-P-P-ceramide + 0.000723 acyl-acid = BIOMASS + lipids

Names: Model-specific reaction, used to group lipid formation for biomass production (nitrogen limited); NLIPIDS

Source identifiers: ModelSEED rxn13038
MetaNetX MNXR144827
